# Telaprevir (JAN/USAN/INN)
KEGG drug D09012
Also called: Incivek (TN); Incivo (TN)

Properties:
  Formula: C36H53N7O6
  Exact mass: 679.4057
  Mol weight: 679.85

Efficacy:
  Antiviral, Protease inhibitor

Targets:
  HCV NS3/4A protease

Pathways of the targets:
  Viral genome structure (ko03230)
  Viral replication (ko03240)
  Hepatitis C (ko05160)

Metabolism:
  Enzyme: CYP3A4

Interactions:
  CYP inhibition: CYP3A4, CYP3A5
  Transporter inhibition: ABCB1, SLCO1B1

Class:
  Antiviral
  DG03198  Anti-HCV agent
  DG02001  HCV NS3/4A protease inhibitor
  Metabolizing enzyme substrate
  DG01633  CYP3A/CYP3A4 substrate
  DG02913  CYP3A4 substrate
  Metabolizing enzyme inhibitor
  DG02852  CYP3A/CYP3A4 inhibitor
  DG01522  CYP3A4 inhibitor
  DG01915  CYP3A5 inhibitor
  Transporter inhibitor
  DG01622  ABCB1 inhibitor
  DG02865  SLCO1B1 inhibitor

Classification:
  Anatomical Therapeutic Chemical (ATC) classification > J ANTIINFECTIVES FOR SYSTEMIC USE > J05 ANTIVIRALS FOR SYSTEMIC USE > J05A DIRECT ACTING ANTIVIRALS > J05AP Antivirals for treatment of HCV infections > J05AP02 Telaprevir
  Drug groups > Antiviral > DG03198  Anti-HCV agent > DG02001  HCV NS3/4A protease inhibitor
  Drug groups > Metabolizing enzyme substrate > DG01633  CYP3A/CYP3A4 substrate > DG02913  CYP3A4 substrate
  Drug groups > Metabolizing enzyme inhibitor > DG02852  CYP3A/CYP3A4 inhibitor > DG01522  CYP3A4 inhibitor
  Drug groups > Metabolizing enzyme inhibitor > DG01915  CYP3A5 inhibitor
  Drug groups > Transporter inhibitor > DG01622  ABCB1 inhibitor
  Drug groups > Transporter inhibitor > DG02865  SLCO1B1 inhibitor
  Antimicrobials > Antivirals > Polyprotein cleavage inhibitor > HCV NS3/4A inhibitor
  Antimicrobials abbreviations > Antivirals > Polyprotein cleavage inhibitor > HCV NS3/4A inhibitor
  New drug approvals in the USA [br08319.html] > New molecular entities and new therapeutic biological products
  New drug approvals in Japan [br08318.html] > Drugs with new active ingredients
  New drug approvals in the USA, Europe and Japan [br08328.html] > Approval dates by FDA, EMA and PMDA
  Drug metabolizing enzymes and transporters [br08309.html] > Drug metabolizing enzymes
  Drug metabolizing enzymes and transporters [br08309.html] > Drug transporters

Comment:
  Treatment of hepatitis
  ATC code: J05AP02

Cross-references:
  CAS: 402957-28-2
  PubChem: 96025695
  ChEBI: 68595
  LigandBox: D09012
